Roles of Palmitoylation in Axon Growth, Degeneration and Regeneration
Roles of Palmitoylation in Axon Growth, Degeneration and Regeneration. Sabrina M. Holland, et al. J Neurosci Res. ;95(8):1528-1539. PMC5471117, F2

Palmitoylation targets the protein kinase DLK to axonal vesicles. Palmitoylation is also essential for the assembly of signaling complexes containing DLK, the kinase MKK4 and the scaffold protein JIP3, and for DLK to activate JNK pathway signaling. Any or all of these roles of palmitoylation may account for the critical role of palmitoyl-DLK in conveying retrograde injury signals that result in nuclear responses, including phosphorylation of the transcription factor c-Jun. The retrograde motor protein dynein itself has been identified as a palmitoyl-protein in several independent studies, as have subunits of the dynactin complex, and the dynein regulatory protein Ndel1 {; ; ; ). Palmitoylation may thus affect the localization and/or activity of multiple proteins involved in axonal retrograde signaling.
